# ZNF644 (zinc finger protein 644)

Organism: Homo sapiens
Source: CollecTRI2
Regulator class: DNA-binding transcription factor
Content: signed links from curated resources and from text mining of abstracts (ExTRI2); counts in brackets are statements of an increase or a decrease

Activated targets (1):
- PIAS3 (protein inhibitor of activated STAT 3): ExTRI2; PMID 33945806

Targets with no sign in the literature, given a positive sign by the database's default rules (1):
- FAP (fibroblast activation protein alpha): ExTRI2; PMID 35820828
